The role of EIN5 in the ethylene signal transduction pathway
ETHYLENE-INSENSITIVE5 encodes a 5′→3′ exoribonuclease required for regulation of the EIN3-targeting F-box proteins EBF1/2. Gabriela Olmedo, et al. Proc Natl Acad Sci U S A. 2006 Sep 5;103(36):13286-13293. PMC1550774, Fig. 6

A model of the role of EIN5 in the ethylene signal transduction pathway. Ethylene (C2H4) is perceived by repressing the action of receptor complexes including ETR/ERS/EIN4 receptors, RTE1, and Raf-like protein kinase CTR1, which negatively regulates downstream signaling component EIN2. Upon ethylene treatment, EIN2 is derepressed and could thus transmit the signal into the nucleus to activate a number of transcription factors, including EIN3 and EIL1. EIN3 directly binds to the regulatory elements of target genes and induces the expression of yet other transcription factors (i.e., ERFs and EDFs) that would ultimately regulate a series of ethylene responses. In the absence of ethylene signal, a Skp1-Cullin1-F-box complex consisting of one of two F-box proteins, EBF1 and EBF2, targets EIN3 protein for degradation via an ubiquitin/proteasome pathway. Interestingly, EBF1/EBF2 gene expression is induced by ethylene in an EIN3-dependent manner, which forms a negative feedback regulation on the EIN3 function. EIN5, a 5′→3′ exoribonuclease, is involved in facilitating the turnover of EBF1/EBF2 mRNA through a yet unknown mechanism. Therefore, EIN5 is proposed to antagonize the negative feedback regulation on EIN3 by promoting EBF1 and EBF2 mRNA decay, which consequently allows the accumulation of EIN3 protein to trigger the ethylene response. Red arrows and blue bars represent positive and negative regulations, respectively. The dotted lines represent regulatory steps in which a direct physical link between upstream and downstream components has yet to be demonstrated.

Automatic matches of the figure's words to Homo sapiens gene names (unchecked): EDF1, MAPK13, EBF2, EBF1, MAPK10, SLC31A1, ETF1, MAP2K3, MAPK1, MAPK8, MAPK9, MAP2K6, MAPK3, MAPK14, MAP3K5, MAP2K5, MAPK12, MAP2K7, MAPK11, MAP2K4
